MNXR97134: D amino acid oxidase

Reaction: D-alanine (MNXM1105731) + O2 (MNXM735438) + H2O (WATER) = pyruvate (MNXM23) + NH4(+) (MNXM729302) + H2O2 (MNXM732620)
Mass and charge balanced.
Compounds:
- D-alanine (MNXM1105731; chebi:57416), C3H7NO2, charge 0, SMILES C[C@@H]([NH3+])C(=O)[O-]
- O2 (MNXM735438; chebi:15379), O2, charge 0, SMILES O=O
- H2O (WATER; mnx:WATER), H2O, charge 0, SMILES [H]O[H]
- pyruvate (MNXM23; chebi:15361), C3H3O3, charge -1, SMILES CC(=O)C(=O)[O-]
- NH4(+) (MNXM729302; chebi:28938), H4N, charge 1, SMILES [H][N+]([H])([H])[H]
- H2O2 (MNXM732620; chebi:16240), H2O2, charge 0, SMILES [H]OO[H]
EC numbers: 1.4.3.19 (glycine oxidase); 1.4.3.3 (D-amino-acid oxidase)

The same reaction in each source database:
- BiGG DALAOX (D amino acid oxidase): Hydrogen peroxide + Ammonium + Pyruvate = D-Alanine + H2O H2O + O2 O2
- BiGG DALAOXx (D-Alanine Oxidase (x)): Hydrogen peroxide + Ammonium + Pyruvate = H2O H2O + O2 O2 + D-Alanine
- KEGG R05861 (D-alanine:oxygen oxidoreductase (deaminating)): D-Alanine + H2O + Oxygen <=> Pyruvate + Ammonia + Hydrogen peroxide
- MetaCyc RXN-8672 (glycine:oxygen oxidoreductase (deaminating)): D-alanine + H2O + dioxygen => pyruvate + ammonium + hydrogen peroxide
- Rhea 22688: D-alanine + O2 + H2O = pyruvate + H2O2 + NH4(+)
- SABIO-RK 5450: H2O + O2 + D-Alanine = Pyruvate + NH3 + H2O2
- ModelSEED rxn04092 (D-alanine:oxygen oxidoreductase (deaminating); D-Alanine Oxidase; D-amino acid oxidase; R05861; glycine oxidase; glycine:oxygen oxidoreductase (deaminating)): H2O + O2 + D-Alanine = NH3 + Pyruvate + H2O2
- ModelSEED rxn30307 (D-alanine:oxygen oxidoreductase (deaminating); D-Alanine Oxidase; D-amino acid oxidase; DALAOX; glycine oxidase; glycine:oxygen oxidoreductase (deaminating)): H2O + O2 + D-Alanine = NH3 + Pyruvate + H2O2
- VMH DALAOXx: O2 + Water + D-alanine => Hydrogen peroxide + Pyruvate + Ammonium
